A KEGG ortholog group

The ortholog described above: bacterial microcompartment shell protein
KEGG ortholog K27260
Symbol: pduA
